# OR4A5
Organism: Homo sapiens
Identifier: Q8NH83
Protein name: Olfactory receptor 4A5

Regulation collected from pathway and interaction resources:
1. FOXP3 (Forkhead box protein P3) regulates transcription of OR4A5 [HTRIdb; PMID 20554955]

Intercellular roles and location: cell surface, plasma membrane, receptor, transmembrane